Organism: Arabidopsis thaliana
Source: GreenCells
Tissue: shoot apex

Published markers (5):
- CLE25 (CLAVATA3/ESR-RELATED 25): CLE25; https://doi.org/10.1016/j.devcel.2021.02.021
- OBP2 (Dof-type zinc finger DNA-binding family protein): OBP2; https://doi.org/10.1016/j.devcel.2021.02.021
- AT5G57130 (Clp amino terminal domain-containing protein): SMXL5; https://doi.org/10.1016/j.devcel.2021.02.021
- FAF3 (FANTASTIC four-like protein (DUF3049)): FAF3; https://doi.org/10.1016/j.devcel.2021.02.021
- CYP79B3 (cytochrome P450, family 79, subfamily B, polypeptide 3): CYP79B3; https://doi.org/10.1016/j.devcel.2021.02.021

Cell type: Phloem, shoot apex
